SRP54 (Homo sapiens): relations recorded in Comparative Toxicogenomics Database

SRP54 is affected by 2,3,7,8-tetrachlorodibenzodioxine [PMID 29704546]; 4,4'-sulfonyldiphenol [PMID 34186270]; CH-223191 [PMID 29704546]; Resveratrol [PMID 23557933]; Salinomycin [PMID 19682730]; aflatoxin B1 [PMID 27153756]; all-trans-retinoic acid [PMID 33167477]; aristolochic acid A [PMID 33212167]; benzene [PMID 19162166]; bisphenol A [PMID 21786754, 25181051, 30903817]; cadmium atom [PMID 35301059]; cyclosporin A [PMID 20106945]; dicrotophos [PMID 28302478]; doxorubicin [PMID 29803840]; ethanol [PMID 29432896]; isobutanol [PMID 29432896]; ivermectin [PMID 32959892]; ketoconazole [PMID 36621641]; ozone [PMID 35430440]; ribonucleotide; sodium arsenite [PMID 30528433]; taurine [PMID 16579726]; trichostatin A [PMID 28542535]; tunicamycin [PMID 15458575, 22378314]; valproic acid [PMID 29154799].